Ascorbate–glutathione pathways mediated by cytokinin regulate H2O2 levels in light-controlled rose bud burst
Ascorbate–glutathione pathways mediated by cytokinin regulate H2O2 levels in light-controlled rose bud burst. Alexis Porcher, et al. Plant Physiol. 2021 Jun;186(2):910-928. PMC8195510, F9

Regulation of redox metabolism by light during bud outgrowth process: a CK-dependent pathway. This synthetic scheme highlights the central role of redox metabolism in the bud outgrowth photocontrol process and its regulation by light and CK. In light (L:D 16:8), CK synthesis and transport in buds are promoted (). Moreover, after beheading in light, the H2O2 content in buds decreased, while GSH pool increased (). Furthermore, CK stimulates GSH synthesis and contributed to the decrease of H2O2 contents, notably through the AsA–GSH scavenging pathways. In contrast, darkness prevents the H2O2 decrease that normally occurs in light and drastically reduces the GSH pool. In summary, the light stimulation of CK synthesis and transport increases the GSH content and activates the AsA–GSH scavenging system to initiate the decrease in H2O2 in bud that will, in turn, restore the cell division and expansion that are required to initiate the outgrowing process (; ). Green lines indicate stimulation, red lines inhibitions, and gray lines nonactive pathways.
